Glycan: (GlcA)2 (GlcNAc)2
KEGG glycan G00526

Properties
- Mass: 776.7
- Composition: (GlcA)2 (GlcNAc)2

Pathways
- Glycosaminoglycan degradation (map00531)
